# High-throughput cluster 137
Organism: Saccharomyces cerevisiae S288C
Source: YHTP2008, clusters from affinity purification and mass spectrometry

Subunits:
- MAK10
- MAK3
- MAK31

Related known complex: NatC complex